Complex: ATF2-HK1-VDAC1 complex
Species: Homo sapiens
Database: CORUM
Description: Following genotoxic stress, cytosolic ATF2 is transportet into mitochondria where it binds to HK1-VDAC1 complex resulting in disruption of the complex. This sensitizes cells to stress and impaires mitochondrial membrane integrity.
Functions: regulation of DNA-templated transcription; cellular response to stress
Cell line: SCC9 cells
Purification: coimmunoprecipitation; molecular sieving
Reference: PMID 22304920

Subunits (3):
- HK1 (hexokinase 1): Hexokinase-1
- ATF2 (activating transcription factor 2): Cyclic AMP-dependent transcription factor ATF-2
- VDAC1 (voltage dependent anion channel 1): Non-selective voltage-gated ion channel VDAC1
